Organism: Homo sapiens

Regulation collected from pathway and interaction resources:
- CSNK1A1 (Casein kinase I isoform alpha) activates [this gene product] [PhosphoSite, RLIMS-P, SIGNOR, iPTMnet; PMID 26138484, 29203642]
- ATM (Serine-protein kinase ATM) acts on [this gene product] [SPIKE; PMID 17525332]
- ATR (Serine/threonine-protein kinase ATR) acts on [this gene product] [HPRD, PhosphoSite, SPIKE, iPTMnet; PMID 18077418]
- CHKA (Choline kinase alpha) activates [this gene product] [SIGNOR; PMID 21729869]
- CUL3+RBX1+SKP1 complex inhibits [this gene product] [SIGNOR; PMID 29032201]
- KLHL7 (Kelch-like protein 7) inhibits [this gene product] [SIGNOR; PMID 29032201]
- PRKCD (Protein kinase C delta type) activates [this gene product] [SIGNOR; PMID 22244330]
- FOXP3 (Forkhead box protein P3) regulates transcription of [this gene product] [HTRIdb; PMID 20554955]
- STAT6 (Signal transducer and activator of transcription 6) regulates transcription of [this gene product] [PAZAR; PMID 21828071]
- Phosphorylation at Ser6 by CSNK1A1 [PhosphoSite, RLIMS-P; PMID 26138484]
- Phosphorylation at Ser750 by ATR [PhosphoSite]

Intercellular roles and location: intracellular

Target: TUT1
Identifier: Q9H6E5
Protein name: Speckle targeted PIP5K1A-regulated poly(A) polymerase